Crosstalk of the coagulation cascade and autophagy pathway in cancer cells
Deciphering the Role of the Coagulation Cascade and Autophagy in Cancer-Related Thrombosis and Metastasis. Charlotte Nicole Hill, et al. Front Oncol. 2020;10:605314. PMC7750537, F5

Crosstalk of the coagulation cascade and autophagy pathway in cancer cells. The activation of PAR1 and PAR2 by coagulation factors suppresses the autophagic pathway in an mTORC1-dependent manner. mTORC1 upregulates HIF1-α and miR135, both implicated in cancer and in autophagy regulation. PAR1 activation leads to Cx-43 up-regulation, which may impair autophagy by sequestering ATG16L and the PI3KC3 complex to the membrane. In turn, the autophagic pathway mediates PAR1 degradation. Additionally, PAR4 selective stimulation downregulates proteins associated with chaperone-mediated autophagy. Therefore, autophagy suppression by PARs activation leads to increased pro-inflammatory microenvironment and enhanced cancer progression and metastasis. Moreover, the autophagy secretory pathway participates in TRAPs release, which suppress anti-tumor immune response and thereby facilitate tumor progression. See the text for additional information. Cx-43, Connexin 43; EMT, Epithelial to Mesenchymal Transition; ERK, Extracellular-signal Regulated Kinase; FVII, Factor VII; FX, Factor X; FXa, activated FX; HIF1-α, Hypoxia-Inducible Factor-1; LC3, microtubule-associated protein 1A/1B-light chain 3; MEK, mitogen-activated protein kinase; MCP1, monocyte chemoattractant protein 1; Monocyte mTORC1, mammalian target of rapamycin complex 1; PAR, protease-activated receptor; PI3K, phosphatidylinositol 3-kinase; TAM, tumor-associated macrophage; TF, tissue factor; TRAPs, tumor cell-released autophagosomes.

Candidate Homo sapiens genes, from OCR of the figure and alias matching: TAM, TF, ATG12, IL1B
